CD53 (Homo sapiens): relations recorded in Comparative Toxicogenomics Database
This database curates links between chemicals and genes. Its gene-to-gene pairs are inferred by rule, often only because both genes are linked to the same chemical, so the cited papers may not show a direct effect.

CD53 is affected by Arsenic Trioxide [PMID 15894607]; CGP 52608 [PMID 28238834]; Delta(9)-tetrahydrocannabinol [PMID 30283037, 32103029]; all-trans-retinoic acid [PMID 15498508, 15894607, 16140955, 33167477]; benzo[a]pyrene [PMID 27901495]; cadmium atom [PMID 35301059]; calcitriol [PMID 26485663]; cisplatin [PMID 27594783]; cobalt dichloride [PMID 22941251]; cyclosporin A [PMID 27989131]; dexamethasone [PMID 12782123, 21041162]; disodium selenite [PMID 18175754]; diuron [PMID 35967413]; fonofos [PMID 22847954]; parathion [PMID 22847954]; tamibarotene [PMID 15498508]; terbufos [PMID 22847954]; testosterone enanthate [PMID 17440010]; thiophenes [PMID 16140955]; triclosan [PMID 30510588].
CD53 is in a complex with RORA.